Comparative Transcriptome Analysis Revealed the Freezing Tolerance Signaling Events in Winter Rapeseed (Brassica rapa L.)
Comparative Transcriptome Analysis Revealed the Freezing Tolerance Signaling Events in Winter Rapeseed (Brassica rapa L.). Wangze Wu, et al. Front Genet. 2022;13:871825. PMC9086196, F8

Venn diagram and speculative the pathway of B. rapa in response to freezing stress. (A) Venn diagram of differentially expressed transcription factors in different combinations before and after freezing treatment. (B) A proposed model of B. rapa in response to freezing stress. Under cold stress, the cell membrane of B. rapa first senses external cold signals, then the signals are transmitted to the nucleus by the MAPK cascades pathway, and many related transcription factors were induced to positively regulate plant freezing tolerance. Meanwhile, changes in hormone levels and Ca2+ concentration regulate related transcription factors to protect plants from freezing damage.
